Target: LMNB2
Organism: Homo sapiens
Identifier: Q03252
Protein name: Lamin-B2

Regulation collected from pathway and interaction resources:
- CDK2 (Cyclin-dependent kinase 2) acts on LMNB2 [HPRD, PhosphoSite, iPTMnet, phosphoELM; PMID 20580708]
- PRKCD (Protein kinase C delta type) acts on LMNB2 [HPRD, PhosphoPoint; PMID 1939065]
- Signalling regulators without a cited paper, each inhibits LMNB2: CASP2 [Wang]
- Signalling regulators without a cited paper, each activates LMNB2: CASP6 [Cui2007, Wang]
- AR (Androgen receptor) regulates transcription of LMNB2 [HTRIdb; PMID 20610535]
- hsa-miR-192-5p targets the mRNA of LMNB2 [miRTarBase; PMID 19074876]
- Phosphorylation at Ser37 by CDK2 [HPRD, PhosphoSite, phosphoELM]
- Phosphorylation at Thr39 by CDK2 [HPRD, PhosphoSite, phosphoELM]
- Binding partners, no direction known: LMNA [Cui2007, HINT, IntAct, Wang; PMID 21346760, 24623722, 29568061, 33961781, 35271311, 24981860, 30021884]; LMNB1 [Cui2007, HINT, HuRI, IntAct, Wang; PMID 26524528, 33961781, 35271311, 30021884, 32296183]; LMNB2 [HPRD, HuRI; PMID 10835276]

Intercellular roles and location: intracellular